Equation: 2-phenylacetate + ATP + CoA = phenylacetyl-CoA + AMP + diphosphate
Left side:
- 2-phenylacetate [phenylacetate]: CHEBI:18401; formula C8H7O2, charge -1; SMILES O=C([O-])Cc1ccccc1
- ATP [ATP(4−)]: CHEBI:30616; formula C10H12N5O13P3, charge -4; SMILES Nc1ncnc2c1ncn2[C@@H]1O[C@H](COP(=O)([O-])OP(=O)([O-])OP(=O)([O-])[O-])[C@@H](O)[C@H]1O
- CoA [coenzyme A(4−)]: CHEBI:57287; formula C21H32N7O16P3S, charge -4; SMILES CC(C)(COP(=O)([O-])OP(=O)([O-])OC[C@H]1O[C@@H](n2cnc3c(N)ncnc32)[C@H](O)[C@@H]1OP(=O)([O-])[O-])[C@@H](O)C(=O)NCCC(=O)NCCS
Right side:
- phenylacetyl-CoA [phenylacetyl-CoA(4−)]: CHEBI:57390; formula C29H38N7O17P3S, charge -4; SMILES CC(C)(COP(=O)([O-])OP(=O)([O-])OC[C@H]1O[C@@H](n2cnc3c(N)ncnc32)[C@H](O)[C@@H]1OP(=O)([O-])[O-])[C@@H](O)C(=O)NCCC(=O)NCCSC(=O)Cc1ccccc1
- AMP [adenosine 5'-monophosphate(2−)]: CHEBI:456215; formula C10H12N5O7P, charge -2; SMILES Nc1ncnc2c1ncn2[C@@H]1O[C@H](COP(=O)([O-])[O-])[C@@H](O)[C@H]1O
- diphosphate [diphosphate(3−)]: CHEBI:33019; formula HO7P2, charge -3; SMILES O=P([O-])([O-])OP(=O)([O-])O
Reaction SMILES (left to right): O=C([O-])CC1=CC=CC=C1.NC1=NC=NC2=C1N=CN2[C@@H]1O[C@H](COP(=O)([O-])OP(=O)([O-])OP(=O)([O-])[O-])[C@@H](O)[C@H]1O.CC(C)(COP(=O)([O-])OP(=O)([O-])OC[C@H]1O[C@@H](N2C=NC3=C2N=CN=C3N)[C@H](O)[C@@H]1OP(=O)([O-])[O-])[C@@H](O)C(=O)NCCC(=O)NCCS>>CC(C)(COP(=O)([O-])OP(=O)([O-])OC[C@H]1O[C@@H](N2C=NC3=C2N=CN=C3N)[C@H](O)[C@@H]1OP(=O)([O-])[O-])[C@@H](O)C(=O)NCCC(=O)NCCSC(=O)CC1=CC=CC=C1.NC1=NC=NC2=C1N=CN2[C@@H]1O[C@H](COP(=O)([O-])[O-])[C@@H](O)[C@H]1O.O=P([O-])([O-])OP(=O)([O-])O
Status: approved, chemically balanced.
Specific form of: a carboxylate + ATP + CoA = an acyl-CoA + AMP + diphosphate (RHEA:24336)

Enzymes curated in Swiss-Prot (5 proteins, 5 organisms):
- Aromatoleum evansii (Azoarcus evansii): paaK (Q9L9C1; experimental; PMID:10629172, PMID:12189419)
- Escherichia coli (strain K12): paaK (P76085; physiological direction left-to-right; experimental; PMID:9748275)
- Penicillium rubens (strain ATCC 28089 / DSM 1075 / NRRL 1951 / Wisconsin 54-1255) (Penicillium chrysogenum): phl (B6HVC6; physiological direction left-to-right; experimental; PMID:18834333)
- Pseudomonas putida (Arthrobacter siderocapsulatus): paaK (O33469; physiological direction left-to-right; experimental; PMID:2324116)
- Thermus thermophilus (strain ATCC BAA-163 / DSM 7039 / HB27): TT_C0602 (Q72K16; experimental; PMID:18414813)

Literature: PMID:27102732, PMID:2324116, PMID:18414813, PMID:9748275, PMID:10629172, PMID:20660314, PMID:34260306

Enzyme classification: EC 6.2.1.30, phenylacetate--CoA ligase
Gene Ontology function: GO:0047475 phenylacetate-CoA ligase activity
Cross-references: EcoCyc RXN-10819; MetaCyc RXN-10819; KEGG R02539
Comment: Mutli-step reaction: RHEA:69727 and RHEA:69731
Rhea entry RHEA:20956.
